Organism: Methanospirillum hungatei JF-1 (strain ATCC 27890 / DSM 864 / NBRC 100397 / JF-1)

Member: Bifunctional protein FolD, gene folD (Mhun_0022), UniProt Q2FR55, EC 1.5.1.5, 3.5.4.9
  (6R)-5,10-methylene-5,6,7,8-tetrahydrofolate + NADP(+) = (6R)-5,10-methenyltetrahydrofolate + NADPH [RHEA:22812]
  (6R)-5,10-methenyltetrahydrofolate + H2O = (6R)-10-formyltetrahydrofolate + H(+) [RHEA:23700]
  Function: Catalyzes the oxidation of 5,10-methylenetetrahydrofolate to 5,10-methenyltetrahydrofolate and then the hydrolysis of 5,10-methenyltetrahydrofolate to 10-formyltetrahydrofolate.
  Evidence for the pathway: by sequence model
Member: Serine hydroxymethyltransferase, gene glyA (Mhun_0023), UniProt Q2FLH5, EC 2.1.2.1
  (6R)-5,10-methylene-5,6,7,8-tetrahydrofolate + glycine + H2O = (6S)-5,6,7,8-tetrahydrofolate + L-serine [RHEA:15481]
  Cofactors: pyridoxal 5'-phosphate
  Location: Cytoplasm
  Evidence for the pathway: by sequence model

Pathway: tetrahydrofolate interconversion (one-carbon metabolism) in Methanospirillum hungatei JF-1 (strain ATCC 27890 / DSM 864 / NBRC 100397 / JF-1).
